Reaction: nonadecanoyl-CoA + FAD = FADH2 + 2 H(+) + (2E)-Nonadecenoyl Coenzyme A
Mass and charge balanced.

The same reaction in each source database:
- BiGG: Flavin adenine dinucleotide reduced + (2E)-Nonadecenoyl Coenzyme A = Flavin adenine dinucleotide oxidized + Nonadecanoyl Coenzyme A
- VMH: Flavin adenine dinucleotide oxidized + Nonadecanoyl Coenzyme A => Flavin adenine dinucleotide reduced + (2E)-Nonadecenoyl Coenzyme A

Names: Medium-Chain Acyl Coenzyme A Dehydrogenase

Source identifiers: BiGG HMR_3174, VMH HMR_3174
MetaNetX MNXR158625
